Text mining of the figure suggests these Homo sapiens genes: FUNDC1, OPA1, FIS1, MFF, MFN1

Caption: Regulatory mechanism of mitochondrial quality control. Mitochondrial oxidative stress induces mitochondrial dysfunction and hepatocyte apoptosis. Mitochondrial fission is modulated by Drp1 and its receptors, Fis1 and Mff. Excessive mitochondrial fission induces mPTP opening and mitochondrial dysfunction, which results in the activation of mitochondrial pathway of cellular apoptosis. Mitochondrial fusion is regulated by Mfn1/2 and Opa1, and stabilizes the mitochondrial membrane potential and blocks the mitochondrial pathway of apoptosis. Mitophagy is a process that breaks down damaged mitochondria and is controlled by Parkin or Fundc1.
Paper: Role of mitochondrial quality control in the pathogenesis of nonalcoholic fatty liver disease. Ruibing Li, et al. Aging (Albany NY). 2020 Apr 15;12(7):6467-6485. PMC7185127, F2
Pathway figure: Regulatory mechanism of mitochondrial quality control
